Organism: Klebsiella pneumoniae subsp. pneumoniae MGH 78578
Source: RegPrecise 3
Regulator type: RNA regulatory element
Size: 4 genes in 1 operons
Method: comparative genomics reconstruction; positions are relative to the first gene's start codon

Regulated operons:
Operon leuA-leuB-leuC-leuD
  Element: TCTGGAGTTTGACGC... at -198 (score 87.5)
  leuA (KPN_00080): 2-isopropylmalate synthase (EC 2.3.3.13)
  leuB (KPN_00079): 3-isopropylmalate dehydrogenase (EC 1.1.1.85)
  leuC (KPN_00078): 3-isopropylmalate dehydratase large subunit (EC 4.2.1.33)
  leuD (KPN_00077): 3-isopropylmalate dehydratase small subunit (EC 4.2.1.33)

Regulon: Leu_leader regulon
Biological process: Branched-chain amino acid biosynthesis
Regulator family: RF00512
Regulog: Leu_leader - Enterobacteriales
